protein phosphatase 1 regulatory subunit 3A/B/C/D/E
KEGG ortholog K07189
Symbol: PPP1R3

[Pathways]
  Insulin signaling pathway (map04910)
  Insulin resistance (map04931)

[Diseases]
  Type 2 diabetes mellitus (H00409)

[Functional classification]
  KEGG Orthology (KO) > Brite Hierarchies > Protein families: metabolism > Protein phosphatases and associated proteins
  Protein phosphatases and associated proteins > Protein serine/threonine phosphatases > Phosphoprotein phosphatases (PPPs) > Protein phosphatase-1 > PP1-interacting proteins (PIPs)

[Genes in model organisms]
  Homo sapiens (human): PPP1R3A, PPP1R3C, PPP1R3D, PPP1R3B, PPP1R3E
  Mus musculus (house mouse): Ppp1r3e, Ppp1r3a, Ppp1r3d, Ppp1r3b, Ppp1r3c
  Drosophila melanogaster (fruit fly): Gbs-70E, Gbs-76A
  Caenorhabditis elegans (nematode): CC8.2, H18N23.2
  Rattus norvegicus (rat): Ppp1r3b, Ppp1r3c, Ppp1r3a, Ppp1r3d, Ppp1r3e
  Danio rerio (zebrafish): ppp1r3ab, 101883751, ppp1r3b, ppp1r3cb, ppp1r3c2b, ppp1r3ca, ppp1r3db, ppp1r3f, ppp1r3da

[References]
  Suzuki Y et al. Insulin control of glycogen metabolism in knockout mice lacking the muscle-specific protein phosphatase PP1G/RGL. Mol Cell Biol 21:2683-94 (2001) doi:10.1128/MCB.21.8.2683-2694.2001
  Doherty MJ et al. Amino acid sequence and expression of the hepatic glycogen-binding (GL)-subunit of protein phosphatase-1. FEBS Lett 375:294-8 (1995) PMID:7498521
  Doherty MJ et al. Amino acid sequence of a novel protein phosphatase 1 binding protein (R5) which is related to the liver- and muscle-specific glycogen binding subunits of protein phosphatase 1. FEBS Lett 399:339-43 (1996) PMID:8985175
  Wang G et al. The association between PPP1R3 gene polymorphisms and type 2 diabetes mellitus. Chin Med J (Engl) 114:1258-62 (2001)
  Munro S et al. A novel glycogen-targeting subunit of protein phosphatase 1 that is regulated by insulin and shows differential tissue distribution in humans and rodents. FEBS J 272:1478-89 (2005) doi:10.1111/j.1742-4658.2005.04585.x
